Peptidoglycan biosynthesis in Variovorax paradoxus (strain S110)

Class: Cell wall biogenesis

Member: Phospho-N-acetylmuramoyl-pentapeptide-transferase, gene mraY (Vapar_0916), UniProt C5CNF1, EC 2.7.8.13
  UDP-N-acetyl-alpha-D-muramoyl-L-alanyl-gamma-D-glutamyl-meso-2,6-diaminopimeloyl-D-alanyl-D-alanine + di-trans,octa-cis-undecaprenyl phosphate = di-trans,octa-cis-undecaprenyl diphospho-N-acetyl-alpha-D-muramoyl-L-alanyl-D-glutamyl-meso-2,6-diaminopimeloyl-D-alanyl-D-alanine + UMP [RHEA:28386]
  Cofactors: Mg(2+)
  Location: Cell inner membrane; Multi-pass membrane protein
  Evidence for the pathway: by sequence model
Member: UDP-N-acetylglucosamine 1-carboxyvinyltransferase, gene murA (Vapar_1163), UniProt C5CQI8, EC 2.5.1.7
  phosphoenolpyruvate + UDP-N-acetyl-alpha-D-glucosamine = UDP-N-acetyl-3-O-(1-carboxyvinyl)-alpha-D-glucosamine + phosphate [RHEA:18681]
  Location: Cytoplasm
  Evidence for the pathway: by sequence model
Member: UDP-N-acetylmuramate--L-alanine ligase, gene murC (Vapar_0920), UniProt C5CNF5, EC 6.3.2.8
  UDP-N-acetyl-alpha-D-muramate + L-alanine + ATP = UDP-N-acetyl-alpha-D-muramoyl-L-alanine + ADP + phosphate + H(+) [RHEA:23372]
  Location: Cytoplasm
  Function: Cell wall formation.
  Evidence for the pathway: by sequence model
